Ligand: CCN6
Organism: Homo sapiens
Protein name: Cellular communication network factor 6

Receptors in cell-cell communication lists:
SORL1 (Sortilin-related receptor): listed by CellPhoneDB (via LIANA), CellTalkDB, LIANA consensus, NicheNet v2; PMID 32103204